Reaction: Sodium succinate dibasic hexahydrate (MNXM681497) [side 1] = Sodium succinate dibasic hexahydrate (MNXM681497) [side 2]
Mass and charge balanced. Transport between compartments.
Compounds:
- Sodium succinate dibasic hexahydrate (MNXM681497; seedM:cpd30652)

The same reaction in each source database:
- ModelSEED: Sodium succinate dibasic hexahydrate [inside] = Sodium succinate dibasic hexahydrate [outside]

Names: TrnRxn_cpd30652

Source identifiers: ModelSEED rxn39184
MetaNetX MNXR182789
